MNXR170059: reaction in the MetaNetX namespace

Reaction: reduced [NADPH--hemoprotein reductase] (MNXM1090405) + leukotriene B4 (MNXM1368516) + O2 (MNXM735438) = oxidized [NADPH--hemoprotein reductase] (MNXM1090406) + 19-hydroxy-leukotriene B4 (MNXM164072) + H2O (WATER)
Not balanced or not checked.

The same reaction in each source database:
- Rhea 53436: leukotriene B4 + reduced [NADPH--hemoprotein reductase] + O2 = 19-hydroxy-leukotriene B4 + oxidized [NADPH--hemoprotein reductase] + H2O + H(+)
